# Phyhd1, phytanoyl-CoA dioxygenase domain containing 1 (Mus musculus)

Lipid-related gene in the LIPID MAPS Proteome Database (LMP004946). Gene ID 227696. UniProt Q9DB26, A2AQZ7.

Synonyms: -
Map Location: 2 B 2
Cofactor: Name=Fe cation; Xref=ChEBI:CHEBI:24875; Evidence={ECO:0000250};
Function: Has alpha-ketoglutarate-dependent dioxygenase activity. Does not show detectable activity towards fatty acid CoA thioesters. Is not expected to be active with phytanoyl CoA (By similarity). {ECO:0000250}.
Similarity: Belongs to the PhyH family. PHYHD1 subfamily. {ECO:0000305}.
GO function: dioxygenase activity (IEA); metal ion binding (IEA)
Domains: Phytanoyl-CoA dioxygenase